Receptor: KCNU1
Organism: Homo sapiens
Protein name: Potassium channel subfamily U member 1

Ligands in cell-cell communication lists:
- Progesterone: listed by MetaLinksDB; metabolite inhibition; score 983